RHEA:71843: tauroursodeoxycholate(out) = tauroursodeoxycholate(in)

Left side:
- tauroursodeoxycholate (outside): CHEBI:132028; formula C26H44NO6S, charge -1; SMILES C[C@H](CCC(=O)NCCS(=O)(=O)[O-])[C@H]1CC[C@H]2[C@@H]3[C@@H](O)C[C@@H]4C[C@H](O)CC[C@]4(C)[C@H]3CC[C@]12C
Right side:
- tauroursodeoxycholate (inside): CHEBI:132028; formula C26H44NO6S, charge -1; SMILES C[C@H](CCC(=O)NCCS(=O)(=O)[O-])[C@H]1CC[C@H]2[C@@H]3[C@@H](O)C[C@@H]4C[C@H](O)CC[C@]4(C)[C@H]3CC[C@]12C
Reaction SMILES (left to right): [H][C@@]12C[C@H](O)CC[C@]1(C)[C@@]1([H])CC[C@@]3(C)[C@@]([H])(CC[C@]3([H])[C@H](C)CCC(=O)NCCS(=O)(=O)[O-])[C@]1([H])[C@@H](O)C2>>[H][C@@]12C[C@H](O)CC[C@]1(C)[C@@]1([H])CC[C@@]3(C)[C@@]([H])(CC[C@]3([H])[C@H](C)CCC(=O)NCCS(=O)(=O)[O-])[C@]1([H])[C@@H](O)C2
Status: approved, transport across a membrane, chemically balanced.

Enzymes curated in Swiss-Prot (13 proteins, 7 organisms):
- Homo sapiens (Human): SLCO1A2, Solute carrier organic anion transporter family member 1A2 (P46721; experimental; PMID:7557095); SLC51A, Organic solute transporter subunit alpha (Q86UW1; by similarity); SLC51B, Organic solute transporter subunit beta (Q86UW2; by similarity)
- Mus musculus (Mouse): Slc51b, Organic solute transporter subunit beta (Q80WK2; experimental; PMID:16317684); Slc51a, Organic solute transporter subunit alpha (Q8R000; experimental; PMID:16317684); Slco1a5, Solute carrier organic anion transporter family member 1A5 (Q91YY5; by similarity)
- Rattus norvegicus (Rat): Slco1a5, Solute carrier organic anion transporter family member 1A5 (O88397; experimental; PMID:11093941)
- Bos taurus (Bovine): SLC51B, Organic solute transporter subunit beta (A0JNM1; by similarity); SLC51A, Organic solute transporter subunit alpha (Q3T124; by similarity)
- Danio rerio (Zebrafish) (Brachydanio rerio): slc51a, Organic solute transporter subunit alpha (Q66I08; by similarity)
- Leucoraja erinaceus (Little skate) (Raja erinacea): slc51b, Organic solute transporter subunit beta (Q90YM4; by similarity); slc51a, Organic solute transporter subunit alpha (Q90YM5; by similarity)
- Xenopus tropicalis (Western clawed frog) (Silurana tropicalis): slc51a, Organic solute transporter subunit alpha (A9ULC7; by similarity)

Literature: PMID:7557095, PMID:16317684
